Text mining of the figure suggests these Homo sapiens genes: LOX, ARHGAP31, ZNF346, CSNK1A1, KRT1, CSNK1A1L, KRT3, CSNK2A1, CSNK2A2, CSNK2B

Caption: The orange and gray boxes indicate upregulated and downregulated genes, respectively. Lipoxygenase (LOX); 13(S)-hydroperoxylinolenic acid (13(S)-HPOT); hydroperoxide dehydratase (AOS); 12,13(S)-epoxylinolenic acid (12,13(S)-EOT); allene oxide cyclase (AOC); 12-oxo-phytodienoic acid (12-OPDA); 3-oxo-2-(2′ (Z)-pentenyl)-cyclopentane-1-octanoic acid (OPC8); OPC8 CoA ligase (OPCL); jasmonoyl-L-isoleucine (JA-Ile); jasmonate-ZIM domain (JAZ); transcription factor MYC2 (MYC2). GM Glomus mossae-treated group, CK untreated group. Heatmap analysis was performed using the OmicStudio tools (https://www.omicstudio.cn/tool).
Paper: Defense responses of arbuscular mycorrhizal fungus-colonized poplar seedlings against gypsy moth larvae: a multiomics study. Dun Jiang, et al. Hortic Res. 2021;8:245. PMC8632881, F3
Pathway figure: Arbuscular mycorrhizal fungus-induced responses in the jasmonic acid (JA) signaling pathway
